MNXR190462: 3-oxoadipyl-CoA thiolase

Reaction: acetyl-CoA + succinyl-CoA = 3-oxoadipyl-CoA + CoA
Mass and charge balanced.
Compounds:
- acetyl-CoA (MNXM1104266; chebi:57288), C23H34N7O17P3S, charge -4, SMILES CC(=O)SCCNC(=O)CCNC(=O)[C@H](O)C(C)(C)COP(=O)([O-])OP(=O)([O-])OC[C@H]1O[C@@H](N2C=NC3=C2N=CN=C3N)[C@H](O)[C@@H]1OP(=O)([O-])[O-]
- succinyl-CoA (MNXM1104774; chebi:57292), C25H35N7O19P3S, charge -5, SMILES CC(C)(COP(=O)([O-])OP(=O)([O-])OC[C@H]1O[C@@H](N2C=NC3=C2N=CN=C3N)[C@H](O)[C@@H]1OP(=O)([O-])[O-])[C@@H](O)C(=O)NCCC(=O)NCCSC(=O)CCC(=O)[O-]
- 3-oxoadipyl-CoA (MNXM1105939; chebi:57348), C27H37N7O20P3S, charge -5, SMILES CC(C)(COP(=O)([O-])OP(=O)([O-])OC[C@H]1O[C@@H](N2C=NC3=C2N=CN=C3N)[C@H](O)[C@@H]1OP(=O)([O-])[O-])[C@@H](O)C(=O)NCCC(=O)NCCSC(=O)CC(=O)CCC(=O)[O-]
- CoA (MNXM727276; chebi:57287), C21H32N7O16P3S, charge -4, SMILES CC(C)(COP(=O)([O-])OP(=O)([O-])OC[C@H]1O[C@@H](N2C=NC3=C2N=CN=C3N)[C@H](O)[C@@H]1OP(=O)([O-])[O-])[C@@H](O)C(=O)NCCC(=O)NCCS
EC numbers: 2.3.1.-; 2.3.1.16 (acetyl-CoA C-acyltransferase); 2.3.1.174 (3-oxoadipyl-CoA thiolase)

The same reaction in each source database:
- BiGG 3OXCOAT (3-oxoadipyl-CoA thiolase): Acetyl-CoA + Succinyl-CoA = Coenzyme A + 3-Oxoadipyl-CoA
- KEGG R00829 (succinyl-CoA:acetyl-CoA C-acyltransferase; beta-ketoadipyl-CoA thiolase): Succinyl-CoA + Acetyl-CoA <=> CoA + 3-Oxoadipyl-CoA
- MetaCyc RXN-3641: succinyl-CoA + acetyl-CoA <=> 3-oxoadipoyl-CoA + coenzyme A
- Rhea 19481: succinyl-CoA + acetyl-CoA = 3-oxoadipyl-CoA + CoA
- SABIO-RK 1170: Acetyl-CoA + Succinyl-CoA = Coenzyme A + 3-Oxoadipyl-CoA
- ModelSEED rxn00598 (Succinyl-CoA:acetyl-CoA C-acyltransferase; 3-oxoadipyl-CoA thiolase; R00829; beta-ketoadipyl coa thiolase; beta-ketoadipyl-CoA thiolase; succinyl-CoA:acetyl-CoA C-succinyltransferase): Acetyl-CoA + Succinyl-CoA = CoA + 3-Oxoadipyl-CoA
- VMH 3OXCOAT: Coenzyme A + 3-Oxoadipyl-CoA => Acetyl-CoA + Succinyl-CoA
